NorR regulon
Shewanella woodyi ATCC 51908, RegPrecise 3

Biological process: Nitrosative stress response
Effector: Nitric oxide
Regulator family: Fis
Regulator locus tag: Swoo_0688, Swoo_0760
Regulog: NorR - Shewanellaceae
Regulator type: Transcription factor
Regulation mode: activator (repressor)
Size: 5 genes in 4 operons
Method: comparative genomics reconstruction; positions are relative to the first gene's start codon

Regulated operons:
- norB. Sites: ATCAGTCATATTGATATTC at -199 (score 4); AGCTGTCATTTAGACACTA at -172 (score 4.9); AACTGTCATTTTTACAATA at -154 (score 5.1); CATAGTCATAATGACACAT at -130 (score 5). Genes: norB (Swoo_0761): Nitric-oxide reductase (EC 1.7.99.7), quinol-dependent.
- norR. Sites: GATTGTCAAAATGACATAC at -62 (score 5.2); TATGGTCATATTCAAACCA at -37 (score 4.1). Genes: norR (Swoo_0760): anaerobic nitric oxide reductase transcription regulator, Fis family.
- nnrS2-hmp2. Sites: TAGAGTCAATATGACTACA at -525 (score 5.5); TGTAGTCATATTGACTCAC at -499 (score 4.9). Genes: nnrS2 (Swoo_0686): NnrS protein involved in response to NO; hmp2 (Swoo_0685): Flavohemoprotein (Hemoglobin-like protein) (Flavohemoglobin) (Nitric oxide dioxygenase) (EC 1.14.12.17).
- norR2. Sites: GTGAGTCAATATGACTACA at -118 (score 4.9); TGTAGTCATATTGACTCTA at -92 (score 5.5). Genes: norR2 (Swoo_0688): anaerobic nitric oxide reductase transcription regulator, Fis family.
